Methyl aminolevulinate
KEGG drug group DG00707

[Members]
- D08204  Methyl aminolevulinate
- D04988  Methyl aminolevulinate hydrochloride (USAN)

[Comment]
- ATC code: L01XD03
